Data on one enzyme class from the literature (BRENDA)
Reaction: L-phenylalanine + 2 [reduced NADPH-hemoprotein reductase] + 2 O2 = (E)-phenylacetaldoxime + 2 [oxidized NADPH-hemoprotein reductase] + CO2 + 3 H2O
Substrates and products in Arabidopsis thaliana: L-phenylalanine + 2 O2 + 2 [reduced NADPH-hemoprotein reductase] -> (E)-phenylacetaldoxime + 2 [oxidized NADPH-hemoprotein reductase] + CO2 + 3 H2O (product: overall reaction) [Wittstock 2000]; L-phenylalanine + 2 [reduced NADPH-hemoprotein reductase] + 2 O2 -> (E)-phenylacetaldoxime + 2 [oxidized NADPH-hemoprotein reductase] + CO2 + 3 H2O [Wittstock 2000]; neither L-tyrosine, L-tryptophan, L-methionine, nor DL-homophenylalanine are metabolized by CYP79A2 [Wittstock 2000]; no substrates: L-tyrosine, L-tryptophan, L-methionine, or DL-homophenylalanine [Wittstock 2000]
Cofactors in Arabidopsis thaliana: cytochrome P450 [Wittstock 2000]; NADPH [Wittstock 2000]
Activators (+) in Arabidopsis thaliana: glutathione (reduced glutathione, final concentration of 3 mM, slight stimulation) [Wittstock 2000]; reduced glutathione (addition of reduced glutathione to a final concentration of 3 mM stimulates aldoxime production) [Wittstock 2000]; Tween 80 (addition of Tween 80 to a final concentration of 0.083% (v/v) results in a 1.5fold increase in aldoxime production) [Wittstock 2000]; Tween 80 (final concentration of 0.083% (v/v), 1.5fold increase in aldoxime production) [Wittstock 2000]
KM in Arabidopsis thaliana: 0.0067 mM for L-phenylalanine (pH 7.5, 26°C) [Wittstock 2000]
Function in Arabidopsis thaliana: metabolism (CYP79A2 is involved in the biosynthesis of benzylglucosinolate) [Wittstock 2000]; physiological function (enzyme is an N-hydroxylase converting L-phenylalanine into phenylacetaldoxime, the precursor of benzylglucosinolate. Transgenic Arabidopsis thaliana constitutively expressing CYP79A2 accumulate high levels of benzylglucosinolate) [Wittstock 2000]
Subunits in Arabidopsis thaliana: x * 60000, SDS-PAGE [Wittstock 2000]
Molecular weight in Arabidopsis thaliana: 60000 Da (x * 60000, SDS-PAGE) [Wittstock 2000]
pH optimum in Arabidopsis thaliana: 7.5 [Wittstock 2000]
pH range in Arabidopsis thaliana: 6 (25% of maximum activity) [Wittstock 2000]; 6-7.9 (compared with the activity at pH 7.5, the activity of chimeric CYP79A2 is 25% at pH 6.0, 50% at pH 6.5, 80% at pH 7.0, and 70% at pH 7.9) [Wittstock 2000]; 7.9 (70% of maximum activity) [Wittstock 2000]
Cloning in Arabidopsis thaliana: expressed in Escherichia coli JM109 cells [Wittstock 2000]; expression in Escherichia coli [Wittstock 2000]
Application in Arabidopsis thaliana: synthesis (biosynthetic pathway for the production of phenylacetonitrile in Escherichia coli utilizing enzymes from the plant glucosinolate-biosynthetic and bacterial aldoxime-nitrile pathways, i.e. introducing the genes encoding cytochrome P450 (CYP) 79A2 and CYP reductase from Arabidopsis thaliana, yielding the E,Z-phenylacetaldoxime-producing transformant and further introducing the aldoxime dehydratase (Oxd) gene from Bacillus sp. strain OxB-1, yielding the phenylacetonitrile-producing transformant. Expression of active CYP79A2 and concentration of biomass are improved by the combination of the autoinduction method, coexpression of groE, encoding the heat shock protein GroEL/GroES, N-terminal truncation of CYP79A2, and optimization of the culture conditions, yielding a more than 60fold concentration of E,Z-phenylacetaldoxime up to 2.9 mM) [Miki 2014]
Substrates and products in Prunus mume: L-phenylalanine + 2 O2 + 2 [reduced NADPH-hemoprotein reductase] -> (E)-phenylacetaldoxime + 2 [oxidized NADPH-hemoprotein reductase] + CO2 + 3 H2O (product: overall reaction) [Yamaguchi 2014]; the enzyme is specific for L-phenylalanine. No substrates: L-Tyr, L-Trp, and L-Val [Yamaguchi 2014]
Cofactors in Prunus mume: cytochrome P450 [Yamaguchi 2014]
Localisation in Prunus mume: microsome [Yamaguchi 2014]
Source tissue in Prunus mume: seedling (expressed specifically in the seedling, coexpression with CYP71AN24 which catalyzes the conversion of phenylacetaldoxime into mandelonitrile with broad substrate specificity) [Yamaguchi 2014]
Cloning in Prunus mume: expression in Saccharomyces cerevisiae [Yamaguchi 2014]
Natural substrates and products in Sorghum bicolor: (E)-4-hydroxyphenylacetaldoxime + O2 + [reduced NADPH-hemoprotein reductase] -> 1-aci-nitro-2-(4-hydroxyphenyl)-ethane + H2O + [oxidized NADPH-hemoprotein reductase] (product: first step of reaction) [Clausen 2015]; 1-aci-nitro-2-(4-hydroxyphenyl)-ethane + 2-mercaptoethanol -> (Z)-2-hydroxyethyl N-hydroxy-2-(4-hydroxyphenyl)ethanimidothioate + H2O [Clausen 2015]; an (E)-omega-(methylthio)alkanal oxime + O2 + glutathione + [reduced NADPH-hemoprotein reductase] -> an (E)-1-(glutathione-S-yl)-omega-(methylthio)alkylhydroximate + 2 H2O + [oxidized NADPH-hemoprotein reductase] (product: overall reaction) [Clausen 2015]; CYP83B1 catalyzes the conversion of the (E)-p-hydroxyphenylacetaldoxime into an S-alkyl-thiohydroximate with retention of the configuration of the E-oxime intermediate in the final glucosinolate core structure. CYP83B1 from Arabidopsis thaliana cannot convert the (E)-p-hydroxyphenylacetaldoxime to the (Z)-isomer, which blocks the route towards cyanogenic glucoside synthesis [Clausen 2015]
Substrates and products in Sorghum bicolor: tyrosine + 2 O2 + 2 [reduced NADPH-hemoprotein reductase] -> (E)-4-hydroxyphenylacetaldoxime + 2 [oxidized NADPH-hemoprotein reductase] + CO2 + 3 H2O (product: overall reaction, CYP79A1 catalyzes the specific production of (E)-phydroxyphenylacetaldoxime) [Clausen 2015]

Enzyme: EC 1.14.14.40: phenylalanine N-monooxygenase.
Class: Oxidoreductases > Acting on paired donors, with incorporation or reduction of molecular oxygen > With reduced flavin or flavoprotein as one donor, and incorporation of one atom of oxygen into the other donor
Synonyms: CYP79A1, CYP79A2, CYP79D16, cytochrome P450 79D16
MetaCyc pathways: glucosinolate biosynthesis from phenylalanine; prunasin and amygdalin biosynthesis
Protein in Arabidopsis thaliana: CYP79A2 (Q9FLC8) [Wittstock 2000, Miki 2014]
Names used in Arabidopsis thaliana: CYP79A2 [Wittstock 2000, Miki 2014]
Protein in Prunus mume: CYP79D16 (A0A068Q7V0) [Yamaguchi 2014]
Names used in Prunus mume: CYP79D16 [Yamaguchi 2014]; cytochrome P450 79D16 [Yamaguchi 2014]
Protein in Sorghum bicolor: studied in [Clausen 2015]
Names used in Sorghum bicolor: CYP79A1 [Clausen 2015]

References:
[Wittstock 2000] Wittstock, U.; Halkier, B. Cytochrome P450 CYP79A2 from Arabidopsis thaliana L. catalyzes the conversion of L-phenylalanine to phenylacetaldoxime in the biosynthesis of benzylglucosinolate (2000), J. Biol. Chem., 275, 14659-14666.
[Miki 2014] Miki, Y.; Asano, Y. Construction of the biosynthetic pathway for the cyanide-free production of phenylacetonitrile in Escherichia coli utilizing plant cytochrome P450 79A2 and bacterial aldoxime dehydratase (2014), Appl. Environ. Microbiol., 80, 6828-6836.
[Clausen 2015] Clausen, M.; Kannangara, R.M.; Olsen, C.E.; Blomstedt, C.K.; Gleadow, R.M.; Jorgensen, K.; Bak, S.; Motawie, M.S.; Moller, B.L. The bifurcation of the cyanogenic glucoside and glucosinolate biosynthetic pathways (2015), Plant J., 84, 558-573.
[Yamaguchi 2014] Yamaguchi, T.; Yamamoto, K.; Asano, Y. Identification and characterization of CYP79D16 and CYP71AN24 catalyzing the first and second steps in L-phenylalanine-derived cyanogenic glycoside biosynthesis in the Japanese apricot, Prunus mume Sieb. et Zucc (2014), Plant Mol. Biol., 86, 215-223.